Diagrammatic representation of significantly differentially expressed genes associated with the fatty acid biosynthesis pathways, glycolysis, pentose phosphate pathway and TCA cycle when Schizochytrium was cultured under low-temperature conditions
Low-temperature effects on docosahexaenoic acid biosynthesis in Schizochytrium sp. TIO01 and its proposed underlying mechanism. Fan Hu, et al. Biotechnol Biofuels. 2020;13:172. PMC7565746, F4

Diagrammatic representation of significantly differentially expressed genes associated with the fatty acid biosynthesis pathways, glycolysis, pentose phosphate pathway and TCA cycle when Schizochytrium was cultured under low-temperature conditions. Genes that were differentially regulated (|fold change|> = 2 and adjusted p value < 0.001) when Schizochytrium was cultured at 16 °C are indicated in red (upregulated) and blue (downregulated). HK glycolysis hexokinase, PFKA 6-phosphofructokinase, PGAM phosphoglycerate mutase, PC pyruvate carboxylase, PGD glucose-6-phosphate 1-dehydrogenase, PfaA polyketide synthase subunit A, PfaB polyketide synthase subunit B, PfaC polyketide synthase subunit C, ME malic enzyme, FAS fatty acid synthase, ELO long-chain fatty acid elongase, VLCR very long-chain 3-oxoacyl-CoA reductase, ACADM acyl-CoA dehydrogenase, ECHS enoyl-CoA hydratase, LSC succinyl-CoA synthetase

Automatic matches of the figure's words to Homo sapiens gene names (unchecked): PGD, PC, FAS
